# ent-Kaurene <=> Veatchine
KEGG reaction R06196

Equation:
ent-Kaurene <=> Veatchine

Compounds:
  ent-Kaurene (C06090, C20H32)
  Veatchine (C06092, C22H33NO2)

Substrate-product pairs:
  ent-Kaurene / Veatchine (RC01990)

Pathways:
  Diterpenoid biosynthesis (map00904)

Comment:
  multi-step reaction
  incomplete reaction
